3-dehydro-15-methylhexadecasphinganine (cpd40261) in ModelSEED biochemistry

formula C17H36NO2, charge 1; SMILES CC(C)CCCCCCCCCCCC(=O)[C@@H]([NH3+])CO; InChIKey RGDAORVPVAQJHT-INIZCTEOSA-O

Synonyms: (2S)-1-hydroxy-15-methyl-3-oxohexadecan-2-aminium; 3-keto-15-methylhexadecasphinganine(1+); 3-oxo-15-methylhexadecasphinganine(1+)

ChEBI 70828

Formed in:
- L-Serine + H+ + 13-methylmyristoyl-CoA <=> CoA + CO2 + 3-dehydro-15-methylhexadecasphinganine (rxn50286)
- NADP + 15-methylhexadecasphinganine <=> NADPH + H+ + 3-dehydro-15-methylhexadecasphinganine (rxn50287)